Fibromodulin (gene FMOD, UniProt Q06828, HMDBP02327, locus 1q32); also called Collagen-binding 59 kDa protein, FM, KSPG fibromodulin, Keratan sulfate proteoglycan fibromodulin

Organism: Homo sapiens
Type: enzyme
Location: Secreted; extracellular space; extracellular matrix
General function: Involved in protein binding
Specific function: Affects the rate of fibrils formation. May have a primary role in collagen fibrillogenesis
Domains: LRRNT (PF01462), LRR_1 (PF00560)

Associated metabolites:
Keratan

Gene Ontology:
Function: binding; protein binding

References:
PMID 19159218, PMID 14702039, PMID 15489334, PMID 16710414, PMID 8357838, PMID 8093006, PMID 14551184